Curated chemical-gene interactions, Comparative Toxicogenomics Database
Organism: Homo sapiens

Interactions in context:
- the compound binds to and results in decreased activity of ESR2 protein (PMID 27633901)
- the compound binds to and results in decreased activity of NR3C1 protein (PMID 27633901)
- the compound binds to and results in decreased activity of PPARG protein (PMID 27633901)

Compound: N-butylbenzenesulfonamide (MeSH C065565)
